Reaction: siroheme [side 1] = siroheme [side 2]
Mass and charge balanced. Transport between compartments.
Compounds:
- siroheme (MNXM1104857; chebi:60052), C42H36FeN4O16, charge -8, SMILES C[C@@]1(CC(=O)[O-])C2=CC3=[N+]4C(=CC5=C(CCC(=O)[O-])C(CC(=O)[O-])=C6C=C7[C@@H](CCC(=O)[O-])[C@](C)(CC(=O)[O-])C8=[N+]7[Fe-2]4(N2C(=C8)[C@H]1CCC(=O)[O-])N56)C(CCC(=O)[O-])=C3CC(=O)[O-]

The same reaction in each source database:
- BiGG: Siroheme C42H36FeN4O16 [model boundary] = Siroheme C42H36FeN4O16 [extracellular]
- ModelSEED: Siroheme [outside] = Siroheme [inside]

Names: Siroheme exchange; TRANS-RXNAVI-26584.ce.brachyexp.SIROHEME_SIROHEME

Source identifiers: BiGG EX_sheme_e, ModelSEED rxn29728
MetaNetX MNXR190388
